paracymethadol
Canis lupus familiaris, Comparative Toxicogenomics Database, MeSH C020783

Effects on cell and tissue processes:
- Naltrexone inhibits the reaction [paracymethadol results in decreased regulation of blood pressure], in Blood Vessels (PMID 6166807)
- paracymethadol results in decreased regulation of blood pressure, in Blood Vessels (PMID 6166807)
- Naltrexone inhibits the reaction [paracymethadol results in decreased regulation of heart rate], in Heart (PMID 6166807)
- paracymethadol results in decreased regulation of heart rate, in Heart (PMID 6166807)
